Pathway: protoporphyrin-IX biosynthesis
Organism: Methanoregula boonei (strain DSM 21154 / JCM 14090 / 6A8)

Class: Porphyrin-containing compound metabolism

Sub-pathway: 5-aminolevulinate from L-glutamyl-tRNA(Glu)
Step 1 of 2: Glutamyl-tRNA reductase, gene hemA (Mboo_1238), UniProt A7I7P5, EC 1.2.1.70
  (S)-4-amino-5-oxopentanoate + tRNA(Glu) + NADP(+) = L-glutamyl-tRNA(Glu) + NADPH + H(+) [RHEA:12344]
  Evidence for the pathway: by sequence model
Step 2 of 2: Glutamate-1-semialdehyde 2,1-aminomutase, gene hemL (Mboo_1235), UniProt A7I7P2, EC 5.4.3.8
  (S)-4-amino-5-oxopentanoate = 5-aminolevulinate [RHEA:14265]
  Cofactors: pyridoxal 5'-phosphate
  Location: Cytoplasm
  Evidence for the pathway: by sequence model
